Sphingolipid metabolism (pathway)

ModelSEED model template for archaea, version 6. Each reaction is followed by the functional roles that bring it into a model.

L-Serine + H+ + Palmitoyl-CoA => CoA + CO2 + 3-Dehydrosphinganine (rxn00948; conditional)
  requires: Serine palmitoyltransferase (EC 2.3.1.50) AND Aminotransferase class II, serine palmitoyltransferase like (EC 2.3.1.50)
NADP + Sphinganine <=> NADPH + H+ + 3-Dehydrosphinganine (rxn02134; conditional)
ATP + Ceramide => ADP + Ceramide phosphate (rxn01087; conditional)
H2O + Ceramide phosphate => Phosphate + H+ + Ceramide (rxn04378; conditional)
UDP-glucose + Ceramide <=> UDP + Glucocerebroside (rxn01088; conditional)
H2O + Glucocerebroside <=> D-Glucose + Ceramide (rxn01089; conditional)
UDP-galactose + Ceramide <=> UDP + Cerebroside (rxn01090; conditional)
H2O + Cerebroside <=> Galactose + Ceramide (rxn01091; conditional)
Ceramide + CDPethanolamine <=> CMP + 2 H+ + Ceramide phosphoethanolamine (rxn01092; conditional)
Ceramide + CDPcholine <=> CMP + H+ + Sphingomyelin (rxn01381; conditional)
H2O + Sphingomyelin <=> H+ + Ceramide + Phosphocholine (rxn01844; conditional)
Ceramide + CMPciliatine <=> CMP + 2 H+ + Ceramide ciliatine (rxn03369; conditional)
ATP + Sphingoid => ADP + Sphingosine 1-phosphate (rxn01411; conditional)
H2O + Sphingosine 1-phosphate => Phosphate + H+ + Sphingoid (rxn04377; conditional)
UDP-galactose + Sphingoid <=> UDP + Psychosine (rxn01413; conditional)
CDPcholine + Sphingoid <=> CMP + H+ + Sphingosyl-phosphocholine (rxn01414; conditional)
Sphingosyl-phosphocholine + Acyl-CoA => CoA + 2 H+ + Sphingomyelin (rxn06178; conditional)
H2O + Sphingomyelin <=> Choline + Ceramide phosphate (rxn01845; conditional)
Sphinganine 1-phosphate <=> Phosphoethanolamine + Hexadecanal (rxn01783; conditional)
H+ + Phosphoethanolamine + Hexadecenal <=> Sphingosine 1-phosphate (rxn03458; conditional)
ATP + Sphinganine => ADP + H+ + Sphinganine 1-phosphate (rxn02133; conditional)
H2O + Sphinganine 1-phosphate => Phosphate + Sphinganine (rxn04376; conditional)
NADPH + O2 + H+ + Sphinganine => H2O + NADP + Phytosphingosine (rxn04381; conditional)
UDP-galactose + Glucocerebroside <=> UDP + LacCer (rxn02408; conditional)
H2O + LacCer <=> beta D-Galactose + Glucocerebroside (rxn02409; conditional)
H2O + Cerebroside <=> Ceramide + beta D-Galactose (rxn02582; gapfilling)
UDP-galactose + Cerebroside <=> UDP + Digalactosylceramide (rxn02820; conditional)
3-phosphoadenylylsulfate + Digalactosylceramide <=> Adenosine 3-5-bisphosphate + H+ + Digalactosylceramidesulfate (rxn06854; conditional)
NADPH + O2 + H+ + Dihydroceramide => H2O + NADP + Ceramide II (rxn04382; conditional)
Sphingoid + Acyl-CoA => CoA + 2 H+ + Ceramide (rxn06012; conditional)
3-phosphoadenylylsulfate + Cerebroside <=> Adenosine 3-5-bisphosphate + H+ + Sulfatide (rxn06558; conditional)
H2O + Sulfatide <=> Sulfate + H+ + Cerebroside (rxn06798; conditional)
Sphinganine + Acyl-CoA => CoA + 2 H+ + Dihydroceramide (rxn07108; conditional)
H2O + LacCer <=> Galactose + Glucocerebroside (rxn11567; conditional)
H2O + Digalactosylceramide <=> Galactose + Cerebroside (rxn11587; conditional)